Drosophila_Cell_Cycle_Variants (GINsim logical model, repository PlantSimLab/ADAM)

Publication: PMID 15576927, PMID 15175253, PMID 15062106, PMID 11146648

Model accounting for the control of three different variants of cell cycle in Drosophila: early embryonic syncytial cell cycles, endocycles (in larva and chorion cells), and canonical cell cycles (e.g. in imaginal discs).
Syncytial cycles: oscillations of CycA/B complexes, Wee1, Fzy and Stg
Endocycles: oscillations CycE/Cdc2c and repression of CycA andt CycB dependent activities 
Pending question: is CycD activity required for endocycles?

General references:
[Swanhart et al (2005)  Meth Mol Biol 296: 69-94]
[Shcherbata et al (2004) Development 131: 3169-81]
[Schaeffer et al (2004) Curr Biol 14: 630-6]
[Vidwans & Su (2001) Nat Cell Biol 3(1): E35-9]


Species
- Fizzy: symbol Fzy; levels 0-1. Required for the acrivity of APC in mitosis.  Functions to target the mitotic cyclins A and B for destruction in the egg and drive anaphase progression during meiosis.
- CycD/cdc: symbol CycD; levels 0-1. G1 cyclin.  Heterodimarizes with Cdc kinase.
- Wee1: levels 0-1. Protein kinase targetting Cdc2, thereby preventing premature activation of the mitotic program.  Drosophila Wee1 kinase rescues fission yeast from mitotic catastrophe and phosphorylates Drosophila Cdc2 in vitro.  [Campbell et al (1995) Mol Biol Cell 6(10):1333-47]
- CycE/cdc2c: symbol CycE; levels 0-1. CycE induces S phase.  Stable G1 quiescence requires the down-regulation of CycE.
- Roughex: symbol Rux; levels 0-1. Rux is involved in the regulation of G1.  Mutations in Rux cause cells to circumvent G1 and all cells enter S phase Acts through Cyclin A during premiotic G2 to regulate meiosis.  Also a negative regulator of G1 in the developing eye.  Rux inhibits Cdk1-cyclin A kinase activity during metaphase, thereby contributing to exit from mitosis.  [Foley et al. (1999) Curr Biol 9(23):1392-402] [Foley & Sprenger (2001) Curr Biol 11(3):151-60]
- Notch: levels 0-1. Notch executes the mitotic-to-endocycle switch by repressing String (blocking of M-phase), activating Fzr (allowing G1 progression) and repressing Dacapo (entry in S-phase).  [Scherbata et al (2004) Development 131: 3169-81] Notch-Dependent Fizzy-Related expression Is required for the mitotic-to-endocycle transition in drosophila follicle cells.  [Schaeffer et al (2004) Curr Biol 14: 630-6]
- Fizzy related: symbol Fzr; levels 0-1. Fzr (synonym: rap) negatively regulates the levels of cyclins A and B, thus promoting mitosis.  Notch-Dependent Fizzy-Related expression Is required for the mitotic-to-endocycle transition in drosophila follicle cells.   [Schaeffer et al (2004) Curr Biol 14(7):630-6] APC/CFzr/Cdh1 promotes cell cycle progression during the Drosophila endocycle.  [Narbonne-Reveau et al (2008) Development 135(8):1451-61]    Maternally derived fzr transcripts present at the onset of embryogenesis (Figure 2A) disappeared during the syncytial embryonic cycles (Figure 2B). Zygotic expression started in yolk nuclei a
- Ago: levels 0-1. F box component of an SCF-ubiquitin ligase targeting cyclinE.  Antagonizes dMyc activity.
- String: symbol Stg; levels 0-1. Phosphatase ativator of CycB/cdc2 kinase.
- Rb: levels 0-1. Transcription factor that negatively regulates members of the E2F family, thereby preventing entrance into mitosis. Rb binds to E2F and thereby inactivates it. Inactivation of Rb at the G1-S transition promotes entry into S phase. [Weng et al (2003) EMBO J 22(15): 3865-75]
- CycA/cdc2: symbol CycA; levels 0-1. CycA is a G2 Cyclin.  Peaks in Prophase, then declines.  Heterodimarizes with Cdc kinase.  Degradation of CycA required for entry in mitosis.
- CycB/cdc2: symbol CycB; levels 0-1. Cyc B is a G2 Cyclin.  Peaks in prophase until metaphase.  Heterodimarizes with Cdc kinase.  Degradation of CycB required for completion of mitosis.
- CKI/Dap: symbol Dap; levels 0-1. Cyclin dependent kinase inhibitor of the Cip/kip family.  Dap levels oscillate in nurse cells along endocycles.  Dap expression requires Cyclin E function.  [Swanhart et al (2005)  Meth Mol Biol 296: 69-94]
- E2F: levels 0-1. E2F factors regulate the genes involved into S phase.  Responsible for activation of S phase genes.  [Weng et al (2003) EMBO J 22(15): 3865-75]

Logical rules
- Fizzy: level 1 if active inputs are exactly {CycB}; otherwise 0
   inputs: Roughex (inhibits), CycB/cdc2 (activates)
- Wee1: level 1 if active inputs are exactly {}; level 1 if active inputs are exactly {Rux}; level 1 if active inputs are exactly {CycB, Rux}; otherwise 0
   inputs: Roughex (activates), CycB/cdc2 (inhibits)
   PMID 8573790
- CycE/cdc2c: level 1 if active inputs are exactly {E2F}; level 1 if active inputs are exactly {E2F, Ago}; level 1 if active inputs are exactly {E2F, Dap}; otherwise 0
   inputs: Ago (inhibits), Rb (inhibits), CKI/Dap (inhibits), E2F (activates)
- Roughex: level 1 if active inputs are exactly {}; level 1 if active inputs are exactly {Rux}; level 1 if active inputs are exactly {Rux, CycA}; level 1 if active inputs are exactly {CycB, Rux}; level 1 if active inputs are exactly {CycE}; level 1 if active inputs are exactly {CycE, Rux}; level 1 if active inputs are exactly {CycE, Rux, CycA}; level 1 if active inputs are exactly {CycE, CycB, Rux}; level 1 if active inputs are exactly {CycD}; level 1 if active inputs are exactly {CycD, Rux}; level 1 if active inputs are exactly {CycD, Rux, CycA}; level 1 if active inputs are exactly {CycD, CycB, Rux}; otherwise 0
   inputs: CycD/cdc (inhibits), CycE/cdc2c (inhibits), Roughex (activates), CycA/cdc2 (inhibits), CycB/cdc2 (inhibits)
   PMID 10607563, PMID 11231149
- Fizzy related: level 1 if active inputs are exactly {}; level 1 if active inputs are exactly {Rux}; level 1 if active inputs are exactly {Rux, CycA}; level 1 if active inputs are exactly {CycB, Rux}; level 1 if active inputs are exactly {CycB, Rux, CycA}; level 1 if active inputs are exactly {Notch}; level 1 if active inputs are exactly {Notch, Rux}; level 1 if active inputs are exactly {Notch, Rux, CycA}; level 1 if active inputs are exactly {Notch, CycB, Rux}; level 1 if active inputs are exactly {Notch, CycB, Rux, CycA}; level 1 if active inputs are exactly {Notch, CycE}; level 1 if active inputs are exactly {Notch, CycE, Rux}; level 1 if active inputs are exactly {Notch, CycE, Rux, CycA}; level 1 if active inputs are exactly {Notch, CycE, CycB, Rux}; level 1 if active inputs are exactly {Notch, CycE, CycB, Rux, CycA}; otherwise 0
   inputs: CycE/cdc2c (inhibits), Roughex (activates), Notch (activates), CycA/cdc2 (inhibits), CycB/cdc2 (inhibits)
   PMID 15062106, PMID 18321983, PMID 9288747
- String: level 1 if active inputs are exactly {E2F}; level 1 if active inputs are exactly {E2F, Rux}; level 1 if active inputs are exactly {E2F, CycB}; level 1 if active inputs are exactly {E2F, CycB, Rux}; level 1 if active inputs are exactly {CycB}; level 1 if active inputs are exactly {CycB, Rb}; level 1 if active inputs are exactly {E2F, CycB, Rb}; otherwise 0
   inputs: Roughex (inhibits), Notch (inhibits), Rb (inhibits), CycB/cdc2 (activates), E2F (activates)
- Rb: level 1 if active inputs are exactly {}; level 1 if active inputs are exactly {Rux}; level 1 if active inputs are exactly {Rux, CycA}; level 1 if active inputs are exactly {CycB, Rux}; level 1 if active inputs are exactly {CycB, Rux, CycA}; otherwise 0
   inputs: CycD/cdc (inhibits), CycE/cdc2c (inhibits), Roughex (activates), CycA/cdc2 (inhibits), CycB/cdc2 (inhibits)
   PMID 12881421
- CycA/cdc2: level 1 if active inputs are exactly {E2F}; otherwise 0
   inputs: Fizzy (inhibits), Fizzy related (inhibits), Rb (inhibits), E2F (activates)
- CycB/cdc2: level 1 if active inputs are exactly {}; level 1 if active inputs are exactly {Stg}; level 1 if active inputs are exactly {Wee1, Stg}; otherwise 0
   inputs: Fizzy (inhibits), Wee1 (inhibits), Fizzy related (inhibits), String (activates)
- CKI/Dap: level 1 if active inputs are exactly {}; level 1 if active inputs are exactly {CycE}; level 1 if active inputs are exactly {Notch, CycE}; otherwise 0
   inputs: CycE/cdc2c (activates), Notch (inhibits)
   PMID 15576927
- E2F: level 1 if active inputs are exactly {}; level 1 if active inputs are exactly {Rux}; level 1 if active inputs are exactly {Rux, CycA}; level 1 if active inputs are exactly {CycB, Rux}; level 1 if active inputs are exactly {CycB, Rux, CycA}; otherwise 0
   inputs: Roughex (activates), Rb (inhibits), CycA/cdc2 (inhibits), CycB/cdc2 (inhibits)
   PMID 12881421